Regulon: catR regulon
Species: Bacillus subtilis 168
Database: SubtiWiki
Description: MarR/DUF24 family transcription repressor
Regulator gene: transcriptional regulator of catechol dioxygenase
Function: resistance against oxidative and electrophile stress
Locus: BSU_33680

Repressed targets (2):
Operon catD-catE
  - catD (BSU_08230), unknown
  - catE (BSU_08240), catechol 2,3-dioxygenase
